Targeting the GLP-1/GLP-1R axis to treat osteoarthritis: A new opportunity?
Targeting the GLP-1/GLP-1R axis to treat osteoarthritis: A new opportunity?. C. Meurot, et al. J Orthop Translat. 2022 Jan;32:121-129. PMC8888891, F2

GLP-1R signalling pathways in different cell types of the joint. Proposed models of intracellular network associated with activation of GLP-1R regulating chondrocytes (A), macrophages (B), osteoblast/osteoclasts (C) and adipocytes (D). GLP-1 or GLP-1 analogues bind to GLP-1R and activate adenylyl cyclase inducing cyclic AMP (cAMP) release, which principally activates (PKA/CREB) and ERK1/2 pathways. These pathways are available to stimulate the expression of several genes involved in protective or repair effects such as SOX9 or CREB. Other physiological effects mediated by GLP-1 include lipolysis, bone metabolism, or mitochondrial biogenesis. Moreover, in chondrocytes, cAMP can indirectly activate the PI3K/Akt signalling pathway. This pathway inhibits autophagy, apoptosis as well as inflammation, endoplasmic reticulum (ER) stress and catabolism via inhibition of NF-κB pathway. GLP-1 can also indirectly inhibit the NF-κB pathway by inhibiting levels of cytokines present in synovial fluid owing to the GLP-1 anti-inflammatory effect. This strong anti-inflammatory activity allows GLP-1 to promote a switch of macrophage phenotype from M1 pro-inflammatory to M2 anti-inflammatory. In adipocytes, the secretion of leptin is captured by the hypothalamus and the pituitary gland, which will induce the secretion of cortisol by the kidneys and allow for better management of adipogenesis. In bone cells, GLP-1 promotes the osteoblastogenesis process.

Candidate Homo sapiens genes, from OCR of the figure and alias matching: SOX9, MTOR, RUNX2, XBP1, CTNNB1, JUN, ELK1, ATF6, SMURF2, SMURF1, ADIPOR1, NFATC1, TRAF6, TRAF2
Candidate Mus musculus genes, from OCR of the figure and alias matching: Sox9, Mtor, Runx2, Xbp1, Ctnnb1, Jun, Elk1, Atf2, Atf6, Smad5, Smad1, Smurf2, Smurf1, Smad2, Smad3, tu, Adipor1, pad, Nfatc1, Traf6, Traf2
